Type: protein
Organism: Homo sapiens

Targets:
[this protein] up-regulates ERCC4 by binding; target in ERCC4/ERCC1. PMID 24726326
[this protein] up-regulates ERCC4/ERCC1 (complex) by binding. PMID 24726326

Regulator: SLX4
Identifier: Q8IY92
Protein name: Structure-specific endonuclease subunit SLX4